YcnK regulon
Bacillus licheniformis DSM 13, RegPrecise 3

Biological process: Copper homeostasis
Effector: Copper ion, (Cu+)
Regulator family: DeoR
Regulator locus tag: BLi00481
Regulog: YcnK - Bacillales
Regulator type: Transcription factor
Regulation mode: repressor
Size: 3 genes in 1 operons
Method: comparative genomics reconstruction; positions are relative to the first gene's start codon

Regulated operons:
Operon ycnK-ycnJ-ycnI
  Sites: AACATTTC-(2)-CACATTTT at -95 (score 7); CATTTCAT-(0)-CACATTTT at -93 (score 7.6)
  ycnK (BLi00481): Transcriptional regulator of copper import, DeoR family
  ycnJ (BLi00480): Putative copper import protein
  ycnI (BLi00479): Hypothetical Membrane Associated Protein
